Possible Homo sapiens genes, matched automatically to the figure's text: TLR4, TLR7, TLR9, TLR3, TLR5, TLR1, TLR2, TIRAP, MYD88, TRAF6, IRF3
Possible Mus musculus genes, matched automatically to the figure's text: Tlr4, Tlr7, Tlr9, Tlr3, Tlr5, Tlr1, Tlr2, Tirap, Myd88, Traf6, Rip, Irf3

Caption: Schematic representation of Toll-like receptor (TLR) signaling pathways. All TLRs except for TLR3 are thought to share the MyD88-dependent pathway that activates NF-κB and mitogen-activated protein (MAP) kinases, leading to the induction of inflammatory cytokine genes. Interleukin-1 receptor-associated kinases (IRAKs) and TRAF6 are located downstream of MyD88. TIRAP is involved in the MyD88-dependent pathway downstream of TLR2 and TLR4. TRIF is utilized in the TLR3-mediated and TLR4-mediated activation of interferon regulatory factor (IRF)3 and the subsequent induction of IRF3-dependent gene expression such as interferon-β (IFN-β). TRAM is specifically involved in the activation of IRF3 in TLR4 signaling. The complex of TBK1/IκB kinase-i (IKK-i) is responsible for the activation of IRF3 downstream of TRIF in TLR3 and TLR4 signaling. TRAF6 is also involved in the TRIF-dependent activation of NF-κB and MAP kinases. Receptor-interacting protein (RIP) mediates TRIF-dependent NF-κB activation. DD, death domain.
Paper: Toll-like receptor downstream signaling. Taro Kawai, et al. Arthritis Res Ther. 2005;7(1):12-19. PMC1064894, F3
Pathway figure: Toll-like receptor (TLR) signaling pathways
